Organism: Dehalococcoides mccartyi (strain ATCC BAA-2266 / KCTC 15142 / 195) (Dehalococcoides ethenogenes (strain 195))

Sub-pathway: AMP from ADP
Step 1 of 1: Adenylate kinase, gene adk (DET0495), UniProt Q3Z960, EC 2.7.4.3
  AMP + ATP = 2 ADP [RHEA:12973]
  Location: Cytoplasm
  Function: Catalyzes the reversible transfer of the terminal phosphate group between ATP and AMP. Plays an important role in cellular energy homeostasis and in adenine nucleotide metabolism.
  Evidence for the pathway: by sequence model

Pathway: AMP biosynthesis via salvage pathway (purine metabolism) in Dehalococcoides mccartyi (strain ATCC BAA-2266 / KCTC 15142 / 195) (Dehalococcoides ethenogenes (strain 195)).
